Organism: Bacillus subtilis 168
Source: DBTBS 4.1
Positions: relative to the transcription start

Repressed targets (3):
Operon yjbCD
  - yjbD: site GATACTGTTCACACTTACTTTTTTATAGTATAATACCTGTAAAGATTCCT at -40:+10, Leelakriangsak M, et al. (2007): FT
Operon yfiDE
  - yfiD: SigA promoter, site AAAATGTAACAAAATTACTTGACGTAAACAAGTTATGTATATATACTAGCTTACATTAAGTAAGTGATA at -54:+14, Chi BK, et al (2010): FT DB HM
  - yfiE

Regulon: YodB regulon
None
Factor type: MarR/DUF24-type repressor
